An enzyme

Reaction
  methanethiol + O2 + H2O = formaldehyde + hydrogen sulfide + H2O2

Reactions in KEGG
  Methanethiol + Oxygen + H2O <=> Hydrogen sulfide + Formaldehyde + Hydrogen peroxide (R01851)

Substrates
  methanethiol; O2; H2O

Products
  formaldehyde; hydrogen sulfide; H2O2

Pathways
  Sulfur metabolism (map00920)
  Metabolic pathways (map01100)
  Microbial metabolism in diverse environments (map01120)

The enzyme described above: methanethiol oxidase
EC 1.8.3.4
Class: Oxidoreductases > Acting on a sulfur group of donors > With oxygen as acceptor
Systematic name: methanethiol:oxygen oxidoreductase
Also called: methylmercaptan oxidase; methyl mercaptan oxidase; (MM)-oxidase; MT-oxidase

Orthologs
  methanethiol oxidase (SELENBP1, K17285): human SELENBP1; Arabidopsis SBP3, SBP1, SBP2

History
  EC 1.8.3.4 created 1990

References
  Suylen GMH et al. Methylmercaptan oxidase, a key enzyme in the metabolism of methylated sulphur compounds by Hyphomicrobium EG. J Gen Microbiol 133:2989-2997 (1987)
